MNXR153045: Aspartate--tRNA ligase

Reaction: diphosphate + AMP + an L-aspartyl-[tRNAAsx] = L-aspartate + ATP + tRNAAsn
Not balanced or not checked.
Compounds:
- diphosphate (MNXM11; chebi:33019), HO7P2, charge -3, SMILES [H]OP(=O)([O-])OP(=O)([O-])[O-]
- AMP (MNXM728294; chebi:456215), C10H12N5O7P, charge -2, SMILES NC1=NC=NC2=C1N=CN2[C@@H]1O[C@H](COP(=O)([O-])[O-])[C@@H](O)[C@H]1O
- an L-aspartyl-[tRNAAsx] (MNXM730164; metacycM:ASPARTYL-ASX-TRNAS), C32H39N12O24P3*, charge -3, SMILES [*]OP(=O)([O-])OC[C@H]1O[C@@H](N2C=CC(N)=NC2=O)[C@H](O)[C@@H]1OP(=O)([O-])OC[C@H]1O[C@@H](N2C=CC(N)=NC2=O)[C@H](O)[C@@H]1OP(=O)([O-])OC[C@H]1O[C@@H](N2C=NC3=C(N)N=CN=C32)[C@H](OC(=O)[C@@H]([NH3+])CC(=O)[O-])[C@@H]1O
- L-aspartate (MNXM1364497; chebi:29991), C4H6NO4, charge -1, SMILES [NH3+][C@@H](CC(=O)[O-])C(=O)[O-]
- ATP (MNXM3; chebi:30616), C10H12N5O13P3, charge -4, SMILES NC1=NC=NC2=C1N=CN2[C@@H]1O[C@H](COP(=O)([O-])OP(=O)([O-])OP(=O)([O-])[O-])[C@@H](O)[C@H]1O
- tRNAAsn (MNXM90665; metacycM:ASN-tRNAs), C28H34N11O21P3*, charge -3, SMILES [*]OP(=O)([O-])OC[C@H]1O[C@@H](N2C=CC(N)=NC2=O)[C@H](O)[C@@H]1OP(=O)([O-])OC[C@H]1O[C@@H](N2C=CC(N)=NC2=O)[C@H](O)[C@@H]1OP(=O)([O-])OC[C@H]1O[C@@H](N2C=NC3=C(N)N=CN=C32)[C@H](O)[C@@H]1O
EC numbers: 6.1.1.23 (aspartate--tRNA(Asn) ligase)

The same reaction in each source database:
- MetaCyc RXN490-3616 (Aspartate--tRNA ligase; Aspartate translase; Aspartate-tRNA synthetase): tRNAAsn + L-aspartate + ATP => an L-aspartyl-[tRNAAsn] + diphosphate + AMP
